Map: Cholesterol biosynthesis
KEGG network variation map nt06034, Homo sapiens
Category: Pathway view; Lipid/glycolipid metabolism

[Members]
Mevalonate pathway (N01635): Acetyl-CoA -- ACAT >> HMGCS >> HMGCR >> MVK >> PMVK >> MVD >> IDI >> (FDPS,GGPS1) -> Farnesyl-PP
Cholesterol biosynthesis (N01624): Farnesyl-PP -- FDFT1 >> SQLE >> LSS >> CYP51A1 >> (TM7SF2,LBR) >> MSMO1 >> NSDHL >> HSD17B7 >> DHCR24 >> EBP >> SC5D -> 7-DHC -- DHCR7 -> Cholesterol
Cholecalciferol biosynthesis (N01626): 7-DHC -- CYP2R1 >> CYP27B1 >> Calcitriol

[Cross-references]
PATH: hsa00900 hsa00100
MD: hsa_M00095 hsa_M00367 hsa_M00101 hsa_M00103
